Mir466i (MGI:MGI:3783375)
Organism: Mus musculus
Type: Gene Ontology causal activity model

Annotated activities:
- Mir466i acts causally upstream of or within cellular response to amino acid stimulus (occurs in liver) [PMID 20548288]